20alpha-hydroxysteroid dehydrogenase
Rhea reaction RHEA:15853

Enzyme classification: EC 1.1.1.149, 20alpha-hydroxysteroid dehydrogenase
Equation: (17R,20S)-17,20-dihydroxypregn-4-en-3-one + NAD(+) = 17alpha-hydroxyprogesterone + NADH + H(+)
Left side:
- (17R,20S)-17,20-dihydroxypregn-4-en-3-one [(20S)-17,20-dihydroxypregn-4-en-3-one]: CHEBI:16418; formula C21H32O3, charge 0; SMILES C[C@H](O)[C@@]1(O)CC[C@H]2[C@@H]3CCC4=CC(=O)CC[C@]4(C)[C@H]3CC[C@@]21C
- NAD(+) [NAD(1−)]: CHEBI:57540; formula C21H26N7O14P2, charge -1; SMILES NC(=O)c1ccc[n+]([C@@H]2O[C@H](COP(=O)([O-])OP(=O)([O-])OC[C@H]3O[C@@H](n4cnc5c(N)ncnc54)[C@H](O)[C@@H]3O)[C@@H](O)[C@H]2O)c1
Right side:
- 17alpha-hydroxyprogesterone [17α-hydroxyprogesterone]: CHEBI:17252; formula C21H30O3, charge 0; SMILES CC(=O)[C@@]1(O)CC[C@H]2[C@@H]3CCC4=CC(=O)CC[C@]4(C)[C@H]3CC[C@@]21C
- NADH [NADH(2−)]: CHEBI:57945; formula C21H27N7O14P2, charge -2; SMILES NC(=O)C1=CN([C@@H]2O[C@H](COP(=O)([O-])OP(=O)([O-])OC[C@H]3O[C@@H](n4cnc5c(N)ncnc54)[C@H](O)[C@@H]3O)[C@@H](O)[C@H]2O)C=CC1
- H(+) [hydron]: CHEBI:15378; formula H, charge 1; SMILES [H+]
Reaction SMILES (left to right): [H][C@@]12CCC3=CC(=O)CC[C@]3(C)[C@@]1([H])CC[C@@]1(C)[C@@]2([H])CC[C@]1(O)[C@H](C)O.NC(=O)C1=CC=C[N+]([C@@H]2O[C@H](COP(=O)([O-])OP(=O)([O-])OC[C@H]3O[C@@H](N4C=NC5=C4N=CN=C5N)[C@H](O)[C@@H]3O)[C@@H](O)[C@H]2O)=C1>>[H][C@@]12CCC3=CC(=O)CC[C@]3(C)[C@@]1([H])CC[C@@]1(C)[C@@]2([H])CC[C@]1(O)C(C)=O.NC(=O)C1=CN([C@@H]2O[C@H](COP(=O)([O-])OP(=O)([O-])OC[C@H]3O[C@@H](N4C=NC5=C4N=CN=C5N)[C@H](O)[C@@H]3O)[C@@H](O)[C@H]2O)C=CC1.[H+]
Status: approved, chemically balanced.
Gene Ontology function: GO:0047006 17-alpha,20-alpha-dihydroxypregn-4-en-3-one dehydrogenase [NAD(P)+] activity
Cross-references: MetaCyc 1.1.1.149-RXN
Specific form of: a secondary alcohol + NAD(+) = a ketone + NADH + H(+) (RHEA:10740)

Enzymes curated in Swiss-Prot (8 proteins, 8 organisms):
- Homo sapiens (Human): AKR1C1, Aldo-keto reductase family 1 member C1 (Q04828; curator inference; PMID:11013348)
- Macaca fascicularis (Crab-eating macaque) (Cynomolgus monkey): AKR1C1, Aldo-keto reductase family 1 member C1 (Q95JH7; by similarity)
- Macaca fuscata fuscata (Japanese macaque): AKR1C1, Aldo-keto reductase family 1 member C1 (Q95JH6; by similarity)
- Mus musculus (Mouse): Akr1c18, Aldo-keto reductase family 1 member C18 (Q8K023)
- Oryctolagus cuniculus (Rabbit): AKR1C5, Prostaglandin-E(2) 9-reductase (P80508)
- Pongo abelii (Sumatran orangutan) (Pongo pygmaeus abelii): AKR1C1, Aldo-keto reductase family 1 member C1 (Q5REQ0; by similarity)
- Rattus norvegicus (Rat): Akr1c18, Aldo-keto reductase family 1 member C18 (P51652)
- Tetrahymena pyriformis: 20-alpha-hydroxysteroid dehydrogenase (P35430)

Literature: PMID:8573067, PMID:6935192, PMID:11013348, PMID:4382486
